Organism: Homo sapiens
EC: 2.7.1.14

Function
Acts as a modulator of macrophage activation through control of glucose metabolism (By similarity).

Enzyme or complex: Sedoheptulokinase (SHPK, UniProt Q9UHJ6)